MNXR193897: reaction in the MetaNetX namespace

Reaction: acetyl-CoA + N-acetyl-alpha-D-glucosaminyl-di-trans,octa-cis-undecaprenyl diphosphate = 6-O-acetyl-alpha-D-GlcNAc-PP-Und + CoA
Mass and charge balanced.
Compounds:
- acetyl-CoA (MNXM1104266; chebi:57288), C23H34N7O17P3S, charge -4, SMILES CC(=O)SCCNC(=O)CCNC(=O)[C@H](O)C(C)(C)COP(=O)([O-])OP(=O)([O-])OC[C@H]1O[C@@H](N2C=NC3=C2N=CN=C3N)[C@H](O)[C@@H]1OP(=O)([O-])[O-]
- N-acetyl-alpha-D-glucosaminyl-di-trans,octa-cis-undecaprenyl diphosphate (MNXM1363754; chebi:62959), C63H103NO12P2, charge -2, SMILES CC(=O)N[C@H]1[C@@H](OP(=O)([O-])OP(=O)([O-])OC/C=C(/C)CC/C=C(/C)CC/C=C(/C)CC/C=C(/C)CC/C=C(/C)CC/C=C(/C)CC/C=C(/C)CC/C=C(/C)CC/C=C(\C)CC/C=C(\C)CCC=C(C)C)O[C@H](CO)[C@@H](O)[C@@H]1O
- 6-O-acetyl-alpha-D-GlcNAc-PP-Und (MNXM1132909; metacycM:CPD-24429), C65H105NO13P2, charge -2, SMILES CC(=O)N[C@H]1[C@@H](OP(=O)([O-])OP(=O)([O-])OC/C=C(/C)CC/C=C(/C)CC/C=C(/C)CC/C=C(/C)CC/C=C(/C)CC/C=C(/C)CC/C=C(/C)CC/C=C(/C)CC/C=C(\C)CC/C=C(\C)CCC=C(C)C)O[C@H](COC(C)=O)[C@@H](O)[C@@H]1O
- CoA (MNXM727276; chebi:57287), C21H32N7O16P3S, charge -4, SMILES CC(C)(COP(=O)([O-])OP(=O)([O-])OC[C@H]1O[C@@H](N2C=NC3=C2N=CN=C3N)[C@H](O)[C@@H]1OP(=O)([O-])[O-])[C@@H](O)C(=O)NCCC(=O)NCCS
EC numbers: 2.3.1

The same reaction in each source database:
- MetaCyc RXN-22415: acetyl-CoA + alpha-D-GlcNAc-PP-Und => 6-O-acetyl-alpha-D-GlcNAc-PP-Und + coenzyme A
